Reaction: (9Z)-octadecenoyl-CoA + 1-octadec-11-enoyl-sn-glycerol 3-phosphate = 1-(11Z)-octadecenoyl,2-(9Z)-octadecenoyl-sn-glycerol 3-phosphate + CoA
Not balanced or not checked.
Compounds:
- (9Z)-octadecenoyl-CoA (MNXM1364155; chebi:57387), C39H64N7O17P3S, charge -4, SMILES CCCCCCCC/C=C\CCCCCCCC(=O)SCCNC(=O)CCNC(=O)[C@H](O)C(C)(C)COP(=O)([O-])OP(=O)([O-])OC[C@H]1O[C@@H](N2C=NC3=C2N=CN=C3N)[C@H](O)[C@@H]1OP(=O)([O-])[O-]
- 1-octadec-11-enoyl-sn-glycerol 3-phosphate (MNXM732146; seedM:cpd15328)
- 1-(11Z)-octadecenoyl,2-(9Z)-octadecenoyl-sn-glycerol 3-phosphate (MNXM145677; biggM:pa18111Z1819Z)
- CoA (MNXM727276; chebi:57287), C21H32N7O16P3S, charge -4, SMILES CC(C)(COP(=O)([O-])OP(=O)([O-])OC[C@H]1O[C@@H](N2C=NC3=C2N=CN=C3N)[C@H](O)[C@@H]1OP(=O)([O-])[O-])[C@@H](O)C(=O)NCCC(=O)NCCS

The same reaction in each source database:
- ModelSEED: Oleoyl-CoA + 1-octadec-11-enoyl-sn-glycerol 3-phosphate = CoA + 1-(11Z)-octadecenoyl,2-(9Z)-octadecenoyl-sn-glycerol 3-phosphate

Names: 1-octadec-11-enoyl-sn-glycerol 3-phosphate O-acyltransferase ((9Z)-C18:1) (CoA substrate); R_AGPATCOA18111Z1819Z

Source identifiers: ModelSEED rxn34861
MetaNetX MNXR180745
